Benazepril
KEGG drug group DG00339

[Class]
* Cardiovascular agent
* DG01925  Renin-angiotensin system inhibitor
* DG01501  Angiotensin-converting enzyme inhibitor
* DG03231  Antihypertensive
* DG01501  Angiotensin-converting enzyme inhibitor
* Metabolizing enzyme substrate
* DG02924  UGT substrate

[Members]
* D07499  Benazepril (INN)
* D00620  Benazepril hydrochloride (JAN/USP)  <US>

[Comment]
* ATC code: C09AA07
